Organism: Homo sapiens
Source: DisGeNet, disease

Members (21):
1. BCL10, BCL2, BCL6, BHMT, CASP10, CBS, CHEK2, CSF2, CSF3, CYP2E1, EPHX1, FPGS, HLA-DRB1, IFNA2, MTHFR, PRF1, RAD54B, RAD54L, SHMT1, TFRC, TYMS

Category: Lymphoma, Intermediate-Grade